Regulon: RbsR regulon
Species: Vibrio salmonicida LFI1238
Database: RegPrecise 3
Biological process: Ribose utilization
Effector: Ribose
Regulator family: LacI
Regulator locus tag: VSAL_I1367
Regulog: RbsR - Vibrionales
Regulator type: Transcription factor
Regulation mode: repressor
Size: 6 genes in 1 operons
Method: comparative genomics reconstruction; positions are relative to the first gene's start codon

Regulated operons:
Operon rbsD-rbsA-rbsC-rbsB-rbsK-rbsR
  Site: TTACGCAAACGTTTCGATGA at -70 (score 6.4)
  rbsD (VSAL_I1372): D-ribose pyranase (D-ribose mutarotase) (EC 5.5.1.n1)
  rbsA (VSAL_I1371): Ribose ABC transport system, ATP-binding protein RbsA (TC 3.A.1.2.1)
  rbsC (VSAL_I1370): Ribose ABC transport system, permease protein RbsC (TC 3.A.1.2.1)
  rbsB (VSAL_I1369): Ribose ABC transport system, periplasmic ribose-binding protein RbsB (TC 3.A.1.2.1)
  rbsK (VSAL_I1368): Ribokinase (EC 2.7.1.15)
  rbsR (VSAL_I1367): Transcriptional repressor of ribose utilization, LacI family
